Aspartate-semialdehyde dehydrogenase (HOM2, YDR158W, UniProt P13663); also called ASA DH, ASA dehydrogenase

Organism: Saccharomyces cerevisiae S288C
EC: 1.2.1.11
General function: Involved in aspartate-semialdehyde dehydrogenase activity
Specific function: This enzyme catalyzes the second step in the common metabolic pathway to synthesize Thr and Met from Asp

Pathways
Cysteine Metabolism (PW002383); Methionine metabolism and salvage (PW002384); Cysteine and methionine metabolism (ec00270); Glycine, serine and threonine metabolism (ec00260); Lysine biosynthesis (ec00300)

Reactions
4-Phospho-L-aspartic acid + hydron + NADPH => phosphate + NADP + L-aspartic 4-semialdehyde
4-Phospho-L-aspartic acid + NADPH + hydron => phosphate + NADP + L-aspartic 4-semialdehyde
4-Phospho-L-aspartic acid + NADPH + hydron => NADP + phosphate + L-aspartic 4-semialdehyde

Metabolites
L-aspartic 4-semialdehyde; 4-Phospho-L-aspartic acid; NADPH; NADP; hydron; phosphate

Gene Ontology
Component: intracellular part; cytoplasm; cell part
Function: oxidoreductase activity, acting on the aldehyde or oxo group of donors; oxidoreductase activity, acting on the aldehyde or oxo group of donors, NAD or NADP as acceptor; binding; aspartate-semialdehyde dehydrogenase activity; nucleotide binding; oxidoreductase activity; protein binding; catalytic activity; NAD or NADH binding; protein dimerization activity; NADP or NADPH binding
Process: cellular amino acid metabolic process; threonine metabolic process; threonine biosynthetic process; oxidation reduction; aspartate family amino acid metabolic process; cellular amino acid biosynthetic process; sulfur amino acid metabolic process; sulfur amino acid biosynthetic process; methionine biosynthetic process; metabolic process; cellular metabolic process; cellular amino acid and derivative metabolic process

References
PMID 2570346, PMID 9169867, PMID 17322287, PMID 14562106, PMID 17330950, PMID 17563356, PMID 18407956